YGL230C (SGD:S000003199)
GO-CAM causal activity model. Organism: Saccharomyces cerevisiae S288C.

Annotated activities:
- YGL230C has no recorded molecular function [no data found: GO_REF:0000015]
- YGL230C has no recorded biological process [no data found: GO_REF:0000015]
Other statements:
- YGL230C (located in endoplasmic reticulum) [high throughput direct assay: PMID 26928762]
- YGL230C (located in mitochondrion) [high throughput direct assay: PMID 24390141]